ochratoxin A
Bos taurus, Comparative Toxicogenomics Database, MeSH C025589

Ochratoxin A results in increased expression of mRNA:
- IL1A (PMID 26394380)

Interactions in context:
- ochratoxin A inhibits the reaction [lipopolysaccharide, Escherichia coli O111 B4 results in increased expression of IL6 mRNA] (PMID 26394380)

Effects on cell and tissue processes:
- ochratoxin A results in decreased positive regulation of cell population proliferation, in Macrophages, Cell Line (PMID 26394380)
- ochratoxin A results in increased positive regulation of phagocytosis, in Macrophages, Cell Line (PMID 26394380)
